UMP biosynthesis via salvage pathway in Ureaplasma parvum serovar 3 (strain ATCC 27815 / 27 / NCTC 11736)

Class: Pyrimidine metabolism

Sub-pathway: UMP from uracil
Step 1 of 1: Uracil phosphoribosyltransferase, gene upp (UPA3_0122), UniProt B1AIA5, EC 2.4.2.9
  UMP + diphosphate = 5-phospho-alpha-D-ribose 1-diphosphate + uracil [RHEA:13017]
  Cofactors: Mg(2+)
  Regulation: Allosterically activated by GTP.
  Function: Catalyzes the conversion of uracil and 5-phospho-alpha-D-ribose 1-diphosphate (PRPP) to UMP and diphosphate.
  Evidence for the pathway: by sequence model

Sub-pathway: UMP from uridine
Step 1 of 1: Uridine kinase, gene udk (UPA3_0348), UniProt B1AIX1, EC 2.7.1.48
  uridine + ATP = UMP + ADP + H(+) [RHEA:16825]
  cytidine + ATP = CMP + ADP + H(+) [RHEA:24674]
  Location: Cytoplasm
  Evidence for the pathway: by sequence model
